Candidate Homo sapiens genes, from OCR of the figure and alias matching: CISH, SOCS3, BRD2

Caption: Model for potential differences between Socs3 and Cish gene expression. Under normal conditions, when 3T3-L1 adipocytes are stimulated with GH, the JAK-STAT signaling pathway is activated. STAT5 dimerizes and binds to STAT binding sites within the Cish and Socs3 promoters. For the Cish promoter, BRD2 is recruited by GH treatment. Then, BRD2 binds acetylated histones and recruits the positive elongation factor (P-TEFb), which is composed of 2 CDK9 and 2 cyclin T1 subunits. P-TEFb is responsible for the phosphorylation of Ser2 on the RNA Pol II C-terminal domain (CTD) to promote elongation. When the cells are pretreated with JQ1 before GH stimulation, BRD2 is displaced from chromatin. Therefore, P-TEFb is not recruited to Cish promoter. At the Socs3 promoter, GH treatment stimulates the recruitment of P-TEFb by another factor, possibly the super elongation complex (SEC). P-TEFb then phosphorylates RNA Pol II and productive elongation occurs. When the cells are pretreated with JQ1, in addition to release of BRD2 from chromatin, it also releases P-TEFb from its inhibitory complex. P-TEFb then becomes more available to promote Socs3 elongation. Abbreviations: GH, growth hormone; JAK, Janus Kinase; RNA Pol II, ribonucleic acid polymerase II; Ser2, serine 2; STAT, signal transducer and activator of transcription.
Paper: Bromodomain and Extraterminal Inhibition by JQ1 Produces Divergent Transcriptional Regulation of Suppressors of Cytokine Signaling Genes in Adipocytes. Paula Mota de Sá, et al. Endocrinology. 2020 Feb;161(2):bqz034. PMC7007879, F7
Pathway figure: Potential differences between Socs3 and Cish gene expression
